A biochemical reaction

Equation:
Ethylnitronate + Oxygen + Reduced FMN <=> Acetaldehyde + Nitrite + FMN + H2O

Compounds:
- H2O (C00001, H2O)
- Oxygen (C00007, O2)
- FMN (C00061, C17H21N4O9P)
- Acetaldehyde (C00084, C2H4O)
- Nitrite (C00088, HNO2)
- Reduced FMN (C01847, C17H23N4O9P)
- Ethylnitronate (C18091, C2H4NO2)

Substrate-product pairs:
- FMN / Reduced FMN (RC00126)
- Acetaldehyde / Ethylnitronate (RC02541)
- Nitrite / Ethylnitronate (RC02759)

Pathways:
- Nitrogen metabolism (map00910)
- Metabolic pathways (map01100)

Name of this reaction: ethylnitronate:oxygen 2-oxidoreductase (nitrite-forming)
KEGG reaction R00025

Enzymes:
- nitronate monooxygenase (EC 1.13.12.16)

Orthologs:
- nitronate monooxygenase (ncd2, npd, K00459): budding yeast YJR149W

Comment:
- Previously classified as 2-nitropropane dioxygenase (EC 1.13.11.32).

Cross-references:
- RHEA: 26461
